Pathway figure: Wnt/Beta-catenin pathway in arrhythmogenic cardiomyopathy
Paper: Wnt/β-catenin pathway in arrhythmogenic cardiomyopathy. Alessandra Lorenzon, et al. Oncotarget. 2017 Sep 1;8(36):60640-60655. PMC5601168, F1
Possible Homo sapiens genes, matched automatically to the figure's text: GSK3B, APC, CTNNB1, LRP6, LRP5

Caption: (Left) In the absence of Wnt ligands, the Wnt signaling is suppressed. Cytosolic β-catenin is phosphorylated by a destruction complex composed of Axin, APC, GSK3β and CK1 and then ubiquitinated and targeted to proteasomal degradation. Into the nucleus, the transcription of Wnt target genes is repressed by Groucho binding to Tcf/Lef. (Right) Wnt activation. The binding of Wnt ligands to their receptors Fzd/LRP5/6/Dvl, determines the disruption of the β-catenin destruction complex, thus inducing the stabilization of the protein, which can translocate into the nucleus, function as a cofactor for Tcf/Lef and activate Wnt target genes (APC, adenomatous polyposis coli; β-cat, β-catenin; CK1, casein kinase cell factor/lymphoid enhancer-binding factor).
